cranial skeletal system development enabled by frk Drer
GO-CAM causal activity model. Organism: Danio rerio.

Activities:
1. activity of frk [mutant phenotype: PMID 36070195]
   is causally upstream of or within cranial skeletal system development [mutant phenotype: PMID 36070195]

Gene products: frk